N(4)-(alpha-D-Man-(1->3)-[alpha-D-Man-(1->3)-[alpha-D-Man-(1->6)]-alpha-D-Man-(1->6)]-beta-D-Man-(1->4)-beta-D-GlcNAc-(1->4)-beta-D-GlcNAc)-L-asparaginyl-[protein] (N-glucan mannose isomer 5A1,2) (cpd42674) in ModelSEED biochemistry

Formed in:
- 4 H2O + N(4)-(alpha-D-Man-(1->2)-alpha-D-Man-(1->2)-alpha-D-Man-(1->3)-[alpha-D-Man-(1->2)-alpha-D-Man-(1->3)-[alpha-D-Man-(1->2)-alpha-D-Man-(1->6)]-alpha-D-Man-(1->6)]-beta-D-Man-(1->4)-beta-D-GlcNAc-(1->4)-alpha-D-GlcNAc)-L-asparaginyl-[protein] (N-glucan mannose isomer 9A1,2,3B1,2,3) <=> 4 beta-D-Mannose + N(4)-(alpha-D-Man-(1->3)-[alpha-D-Man-(1->3)-[alpha-D-Man-(1->6)]-alpha-D-Man-(1->6)]-beta-D-Man-(1->4)-beta-D-GlcNAc-(1->4)-beta-D-GlcNAc)-L-asparaginyl-[protein] (N-glucan mannose isomer 5A1,2) (rxn54007)
- H2O + N(4)-(alpha-D-Man-(1->3)-[alpha-D-Man-(1->2)-alpha-D-Man-(1->3)-[alpha-D-Man-(1->6)]-alpha-D-Man-(1->6)]-beta-D-Man-(1->4)-beta-D-GlcNAc-(1->4)-beta-D-GlcNAc)-L-asparaginyl-[protein] (N-glucan mannose isomer 6A1,2B2) <=> beta-D-Mannose + N(4)-(alpha-D-Man-(1->3)-[alpha-D-Man-(1->3)-[alpha-D-Man-(1->6)]-alpha-D-Man-(1->6)]-beta-D-Man-(1->4)-beta-D-GlcNAc-(1->4)-beta-D-GlcNAc)-L-asparaginyl-[protein] (N-glucan mannose isomer 5A1,2) (rxn54011)
- 3 H2O + N(4)-(alpha-D-Man-(1->2)-alpha-D-Man-(1->2)-alpha-D-Man-(1->3)-[alpha-D-Man-(1->3)-[alpha-D-Man-(1->2)-alpha-D-Man-(1->6)]-alpha-D-Man-(1->6)]-beta-D-Man-(1->4)-beta-D-GlcNAc-(1->4)-alpha-D-GlcNAc)-L-asparaginyl-[protein] (N-glucan mannose isomer 8A1,2,3B1,3) <=> 3 beta-D-Mannose + N(4)-(alpha-D-Man-(1->3)-[alpha-D-Man-(1->3)-[alpha-D-Man-(1->6)]-alpha-D-Man-(1->6)]-beta-D-Man-(1->4)-beta-D-GlcNAc-(1->4)-beta-D-GlcNAc)-L-asparaginyl-[protein] (N-glucan mannose isomer 5A1,2) (rxn54012)
- H2O + N(4)-(alpha-D-Man-(1->2)-alpha-D-Man-(1->3)-[alpha-D-Man-(1->3)-[alpha-D-Man-(1->6)]-alpha-D-Man-(1->6)]-beta-D-Man-(1->4)-beta-D-GlcNAc-(1->4)-beta-D-GlcNAc)-L-asparaginyl-[protein] (N-glucan mannose isomer 6A1,2,3) <=> beta-D-Mannose + N(4)-(alpha-D-Man-(1->3)-[alpha-D-Man-(1->3)-[alpha-D-Man-(1->6)]-alpha-D-Man-(1->6)]-beta-D-Man-(1->4)-beta-D-GlcNAc-(1->4)-beta-D-GlcNAc)-L-asparaginyl-[protein] (N-glucan mannose isomer 5A1,2) (rxn54015)
Consumed in:
- UDP-N-acetylglucosamine + N(4)-(alpha-D-Man-(1->3)-[alpha-D-Man-(1->3)-[alpha-D-Man-(1->6)]-alpha-D-Man-(1->6)]-beta-D-Man-(1->4)-beta-D-GlcNAc-(1->4)-beta-D-GlcNAc)-L-asparaginyl-[protein] (N-glucan mannose isomer 5A1,2) <=> UDP + H+ + N(4)-{beta-D-GlcNAc-(1->2)-alpha-D-Man-(1->3)-[alpha-D-Man-(1->3)-[alpha-D-Man-(1->6)]-alpha-D-Man-(1->6)]-beta-D-Man-(1->4)-beta-D-GlcNAc-(1->4)-beta-D-GlcNAc}-L-asparaginyl-[protein] (rxn48684)